taurine degradation I (MetaCyc pathway; reactions matched in BKMS-react)

1. taurine + pyruvate = L-alanine + 2-sulfoacetaldehyde
   enzyme: beta-alanine-pyruvate transaminase (EC 2.6.1.18) [Homo sapiens AGXT2; Mus musculus Agxt2]; taurine-pyruvate aminotransferase (EC 2.6.1.77)
   note: Tpa, gb:AF269146; natural substrates
   ids: KEGG R05652; MetaCyc TAURINE-AMINOTRANSFERASE-RXN; SABIO-RK 5249; BRENDA BR47710
Gene names in square brackets are Swiss-Prot proteins with that EC number.